Compound: Methanearsonous acid
KEGG compound C07295
Also called: Methylarsonous acid; Methylarsonite

## Properties
* Formula: CH5AsO2
* Exact mass: 123.9505
* Mol weight: 123.97

## Reactions
* Methylarsonate + 2 Glutathione <=> Methanearsonous acid + Glutathione disulfide + H2O (R05748, EC 1.20.4.2)
* S-Adenosyl-L-methionine + Arsenic triglutathione + Thioredoxin + 2 H2O <=> S-Adenosyl-L-homocysteine + Methanearsonous acid + 3 Glutathione + Thioredoxin disulfide (R12917, EC 2.1.1.137)

## Pathways
* Chemical carcinogenesis - reactive oxygen species (map05208)

## Networks
* Mitochondrial ROS formation (cancer) (nt06252)

## Cross-references
* CAS: 25400-23-1
* PubChem: 9504
* PDB-CCD: 6OL[PDBj]
* NIKKAJI: J622.642F
